# CDS1, phosphatidate cytidylyltransferase (Arabidopsis thaliana)

Lipid-related gene in the LIPID MAPS Proteome Database (LMP010773). Gene ID 842541. UniProt O04928.

Synonyms: ATCDS1; CDP-diacylglycerol synthase 1; CDS1; F24O1.17; F24O1_17
EC Number: 2.7.7.41
Summary: Encodes a CDP-diacylglycerol synthase, involved in phospholipid biosynthesis.
Catalytic Activity: CTP + phosphatidate = diphosphate + CDP- diacylglycerol.
Function: May be involved in the synthesis of minor phospholipids and in modulation of IP3-mediated signal transduction.
Pathway: Phospholipid metabolism; CDP-diacylglycerol biosynthesis; CDP-diacylglycerol from sn-glycerol 3-phosphate: step 3/3.
Similarity: Belongs to the CDS family. {ECO:0000305}.
Subcellular Location: Membrane {ECO:0000305}; Multi-pass membrane protein {ECO:0000305}.
KEGG pathways: Glycerophospholipid metabolism; Metabolic pathways
Reactome pathways: Synthesis of PG; Synthesis of PI
GO function: phosphatidate cytidylyltransferase activity (IDA)
GO process: CDP-diacylglycerol biosynthetic process (IEA); developmental vegetative growth (IGI); phospholipid biosynthetic process (TAS)
GO component: endoplasmic reticulum (IDA); integral component of membrane (IEA); membrane (ISS)
Domains: Phosphatidate cytidylyltransferase; Phosphatidate cytidylyltransferase, eukaryota